# PKC delta

Organism: Homo sapiens
Source: Phospho.ELM

Substrates and sites (15):
- MUC1 (mucin 1, cell surface associated): T1224 THGRYVPPSSTDRSPYEKVSA; PMID 11877440
- EP300 (EP300 lysine acetyltransferase): S89 KQLSELLRSGSSPNLNMGVGG; PMID 12379484, 12590608
- YWHAB (tyrosine 3-monooxygenase/tryptophan 5-monooxygenase activation protein beta): S60
- IL6ST (interleukin 6 cytokine family signal transducer): T890 GTEGQVERFETVGMEAATDEG; PMID 12361954
- HNRNPK (heterogeneous nuclear ribonucleoprotein K): S284 PPSRRDYDDMSPRRGPPPPPP; S302 PPPGRGGRGGSRARNLPLPPP; PMID 10329716
- RPS6KB2 (ribosomal protein S6 kinase B2): S473 PIRPPSGTKKSKRGRGRPGR; PMID 12529391
- PEBP1 (phosphatidylethanolamine binding protein 1): S153 GDHRGKFKVASFRKKYELRAP; PMID 14654844
- KRT8 (keratin 8): S74 TAVTVNQSLLSPLVLEVDPNI; PMID 15972820
- PRKD1 (protein kinase D1): S738 FGFARIIGEKSFRRSVVGTPA; S742 RIIGEKSFRRSVVGTPAYLAP; PMID 15024053
- STAT3 (signal transducer and activator of transcription 3): S727 TCSNTIDLPMSPRTLDSLMQF; PMID 16951338
- IRS1 (insulin receptor substrate 1): S307 VGLTRRSRTESITATSPASMV; S574 SGGRLPGHRHSAFVPTRSYPE; PMID 14583092, 15516986
- LIMK2 (LIM domain kinase 2): S283 ENLEGTLRRRSLRRSNSISKS; PMID 15923181
- ITGB2 (integrin subunit beta 2): S745 YRRFEKEKLKSQWNNDNPLFK; T758 NNDNPLFKSATTTVMNPKFAE; PMID 11700305
- KCNJ4 (potassium inwardly rectifying channel subfamily J member 4): T53 MADIFTTCVDTRWRYMLMIFS; PMID 10206975
- MET (MET proto-oncogene, receptor tyrosine kinase): S985 VHTPHLDRLVSARSVSPTTEM; PMID 15075332
